Ubiquitin carboxyl-terminal hydrolase (gene USP14, UniProt A6NJA2, HMDBP10133, locus 18p11.32)

Organism: Homo sapiens
Type: enzyme
Location: Cytoplasmic
General function: Involved in ubiquitin thiolesterase activity
Specific function: Ubiquitin C-terminal thioester + H(2)O = ubiquitin + a thiol
Domains: UCH (PF00443)

Associated metabolites
Water

Gene Ontology
Function: ubiquitin thiolesterase activity; thiolester hydrolase activity; hydrolase activity; catalytic activity; hydrolase activity, acting on ester bonds
Process: ubiquitin-dependent protein catabolic process; modification-dependent protein catabolic process; modification-dependent macromolecule catabolic process; cellular macromolecule catabolic process; macromolecule catabolic process; catabolic process; metabolic process

References
PMID 16177791